Organism: Aeropyrum pernix (strain ATCC 700893 / DSM 11879 / JCM 9820 / NBRC 100138 / K1)

Sub-pathway: sulfite from sulfate
Step 1 of 3: Sulfate adenylyltransferase, gene sat (APE_1197.1), UniProt Q9YCR4, EC 2.7.7.4
  sulfate + ATP + H(+) = adenosine 5'-phosphosulfate + diphosphate [RHEA:18133]
Step 2 of 3: Probable adenylyl-sulfate kinase, gene cysC (APE_1195.1), UniProt Q9YCR6, EC 2.7.1.25
  adenosine 5'-phosphosulfate + ATP = 3'-phosphoadenylyl sulfate + ADP + H(+) [RHEA:24152]

Pathway: hydrogen sulfide biosynthesis (sulfur metabolism) in Aeropyrum pernix (strain ATCC 700893 / DSM 11879 / JCM 9820 / NBRC 100138 / K1).
